hsa-miR-148b
Organism: Homo sapiens
Identifier: MIMAT0000759

Regulation collected from pathway and interaction resources:
MITF (Microphthalmia-associated transcription factor) regulates transcription of hsa-miR-148b [TransmiR; PMID 19056895]